Regulon: LexA regulon
Organism: Thiobacillus denitrificans
Source: RegPrecise 3
Regulator type: Transcription factor
Regulation mode: repressor
Size: 6 genes in 3 operons
Method: comparative genomics reconstruction; positions are relative to the first gene's start codon
Biological process: SOS response
Effector: DNA damage
Regulator family: LexA
Regulator locus tag: Tbd_1483
Regulog: LexA - Various betaproteobacteria

Regulated operons:
Operon uvrD
  Site: TACTGTATAAAAATACAGCA at -19 (score 6.5)
  uvrD (Tbd_1306): ATP-dependent DNA helicase II
Operon imuA-imuB-dnaE2-dnaQ
  Site: TACTGTATAAATCAACAGTA at -192 (score 5.9)
  imuA (Tbd_0830): Predicted RecA/RadA recombinase
  imuB (Tbd_0829): DNA polymerase-like protein PA0670
  dnaE2 (Tbd_0828): DNA polymerase III alpha subunit (EC 2.7.7.7)
  dnaQ (Tbd_0827): DNA polymerase III epsilon subunit (EC 2.7.7.7)
Operon lexA
  Site: TACTGTACGGACATACAGTA at 125 (score 5)
  lexA (Tbd_1483): SOS-response repressor and protease LexA (EC 3.4.21.88)
